Reaction: hydrogen cyanide (MNXM727657) + R-CO-R' (MNXM736422) = Cyanohydrin (MNXM728224)
Not balanced or not checked.
Compounds:
- hydrogen cyanide (MNXM727657; chebi:18407), CHN, charge 0, SMILES [H]C#N
- R-CO-R' (MNXM736422; seedM:cpd11872)
- Cyanohydrin (MNXM728224; seedM:cpd12754), C2HNO*2, charge 0, SMILES [*]C([*])(O)C#N

The same reaction in each source database:
- ModelSEED: Cyanohydrin = HCN + R-CO-R'

Names: Cyanohydrin ketone-lyase

Source identifiers: ModelSEED rxn13959
MetaNetX MNXR147846
